Ortholog: putative acetyltransferase
KEGG ortholog K03829
Symbol: yedL
EC: 2.3.1.-

Functional classification:
KEGG Orthology (KO) > Not Included in Pathway or Brite > Unclassified: metabolism > Enzymes with EC numbers

Genes in model organisms:
Escherichia coli K-12 MG1655: yedL
Bacillus subtilis subsp. subtilis 168: ysnE

Cross-references:
COG: COG0454
